Reactions with no subsystem in Actinobacillus succinogenes (part 4 of 5)
Subsystem of Pereira2018 - Genome-scale metabolic model for Actinobacillus succinogenes 130Z (BioModels MODEL1804130001), a genome-scale metabolic model of Actinobacillus succinogenes. It holds 652 reactions and 535 genes.

363. 3-hydroxyacyl-[acyl-carrier-protein] dehydratase (n-C16:1) (3HAD161), EC 4.2.1.59
   (R)-3-hydroxy-cis-palm-9-eoyl-[acyl-carrier protein] -> H2O + Trans-3-cis-9-palmitoleoyl-[acyl-carrier protein]  (cytosol)
   Genes: (Asuc_1895 or Asuc_1443) or ((Asuc_1443 or Asuc_1895) or Asuc_1926)

364. 3EAR161x, EC 1.3.1.9
   NADH + H+ + Trans-3-cis-9-palmitoleoyl-[acyl-carrier protein] -> NAD+ + Hexadecenoyl-[acyl-carrier protein]  (cytosol)
   Genes: Asuc_1067

365. 3-oxoacyl-[acyl-carrier-protein] synthase (n-C18:1) (3OAS181), EC 2.3.1.41
   Malonyl-[acyl-carrier protein] + H+ + Hexadecenoyl-[acyl-carrier protein] -> 3-oxo-cis-vacc-11-enoyl-[acyl-carrier protein] + Acyl-carrier protein + CO2  (cytosol)
   Genes: Asuc_0888

366. 3-oxoacyl-[acyl-carrier-protein] reductase (n-C18:1) (3OAR181), EC 1.1.1.100
   3-oxo-cis-vacc-11-enoyl-[acyl-carrier protein] + NADPH + H+ -> NADP+ + (R)-3-hydroxy-cis-vacc-11-enoyl-[acyl-carrier protein]  (cytosol)
   Genes: Asuc_1624 or Asuc_2001

367. 3-hydroxyacyl-[acyl-carrier-protein] dehydratase (n-C18:1) (3HAD181), EC 4.2.1.59
   (R)-3-hydroxy-cis-vacc-11-enoyl-[acyl-carrier protein] -> Trans-3-cis-11-vacceoyl-[acyl-carrier protein] + H2O  (cytosol)
   Genes: (Asuc_1895 or Asuc_1443) or ((Asuc_1443 or Asuc_1895) or Asuc_1926)

368. 3EAR181y, EC 1.3.1.9
   NADPH + Trans-3-cis-11-vacceoyl-[acyl-carrier protein] + H+ -> NADP+ + Octadecenoyl-[acyl-carrier protein]  (cytosol)
   Genes: Asuc_1067

369. 3EAR181x, EC 1.3.1.9
   NADH + Trans-3-cis-11-vacceoyl-[acyl-carrier protein] + H+ -> Octadecenoyl-[acyl-carrier protein] + NAD+  (cytosol)
   Genes: Asuc_1067

370. 3EAR161y, EC 1.3.1.9
   NADPH + H+ + Trans-3-cis-9-palmitoleoyl-[acyl-carrier protein] -> NADP+ + Hexadecenoyl-[acyl-carrier protein]  (cytosol)
   Genes: Asuc_1067

371. 3EAR141x, EC 1.3.1.9
   NADH + Trans-3-cis-7-myristoleoyl-[acyl-carrier protein] + H+ -> Cis-tetradec-7-enoyl-[acyl-carrier protein] (n-C14:1) + NAD+  (cytosol)
   Genes: Asuc_1067

372. 3EAR121x, EC 1.3.1.9
   NADH + Trans-3-cis-5-dodecenoyl-[acyl-carrier protein] + H+ -> Cis-dodec-5-enoyl-[acyl-carrier protein] (n-C12:1) + NAD+  (cytosol)
   Genes: Asuc_1067

373. (3R)-3-Hydroxybutanoyl-[acyl-carrier protein]:NADP+ oxidoreductase (3OAR40), EC 1.1.1.100
   (3R)-3-Hydroxybutanoyl-[acyl-carrier protein] + NADP+ <-> Acetoacetyl-[acp] + NADPH + H+  (cytosol)
   Genes: Asuc_1624 or Asuc_2001

374. Dodecanoyl-[acyl-carrier protein]:malonyl-CoA C-acyltransferase(decarboxylating, oxoacyl- and enoyl-reducing) (EAR120x), EC 1.3.1.9
   Dodecanoyl-[acyl-carrier protein] + NAD+ <-> NADH + trans-Dodec-2-enoyl-[acp] + H+  (cytosol)
   Genes: Asuc_1067

375. (3R)-3-Hydroxybutanoyl-[acyl-carrier-protein] hydro-lyase (3HAD120), EC 4.2.1.59
   (R)-3-Hydroxydodecanoyl-[acp] <-> trans-Dodec-2-enoyl-[acp] + H2O  (cytosol)
   Genes: (Asuc_1443 or Asuc_1895) or Asuc_1926

376. 2-phospho-D-glycerate hydro-lyase (phosphoenolpyruvate-forming) (ENO), EC 4.2.1.11
   2-Phospho-D-glycerate <-> Phosphoenolpyruvate + H2O  (cytosol)
   Genes: Asuc_2051

377. Phosphoenolpyruvate:glycerone phosphotransferase (DHAPT), EC 2.7.1.121
   Glycerone + Phosphoenolpyruvate -> Glycerone phosphate + Pyruvate  (cytosol)
   Genes: (Asuc_1439 or Asuc_1441) or Asuc_1440

378. Phosphoenolpyruvate:UDP-N-acetyl-D-glucosamine 1-carboxyvinyl-transferase (UAGCVT), EC 2.5.1.7
   Phosphoenolpyruvate + UDP-N-acetyl-alpha-D-glucosamine -> Orthophosphate + UDP-N-acetyl-3-(1-carboxyvinyl)-D-glucosamine  (cytosol)
   Genes: Asuc_0792

379. UDP-N-acetylmuramate:NADP+ oxidoreductase (UAPGR), EC 1.3.1.98
   NADPH + H+ + UDP-N-acetyl-3-(1-carboxyvinyl)-D-glucosamine -> UDP-N-acetylmuramate + NADP+  (cytosol)
   Genes: Asuc_0451

380. UDP-N-acetylmuramate:L-alanine ligase (ADP-forming) (UAMAS), EC 6.3.2.8
   UDP-N-acetylmuramate + ATP + L-Alanine -> UDP-N-acetylmuramoyl-L-alanine + ADP + Orthophosphate  (cytosol)
   Genes: Asuc_1931

381. ATP:pyruvate 2-O-phosphotransferase (PYK), EC 2.7.1.40
   Phosphoenolpyruvate + ADP -> ATP + Pyruvate  (cytosol)
   Genes: Asuc_1171

382. Cystathionine + Succinate <=> O-Succinyl-L-homoserine + L-Cysteine (SHSL1), EC 2.5.1.48
   O-Succinyl-L-homoserine + L-Cysteine -> L-Cystathionine + Succinate  (cytosol)
   Genes: Asuc_1846

383. L-cystathionine L-homocysteine-lyase (deaminating (CYSTL), EC 4.4.1.8
   L-Cystathionine + H2O -> NH4+ + Pyruvate + Homocysteine  (cytosol)
   Genes: Asuc_1135

384. S-(5-deoxy-D-ribos-5-yl)-L-homocysteine homocysteine-lyase [(4S)-4,5-dihydroxypentan-2,3-dione-forming] (RHCCE), EC 4.4.1.21
   S-Ribosyl-L-homocysteine <-> (4S)-4,5-Dihydroxypentan-2,3-dione + Homocysteine  (cytosol)
   Genes: Asuc_0685

385. 5-Methyltetrahydropteroyltri-L-glutamate:L-homocysteine S-methyltransferase (MTTGH), EC 2.1.1.14
   5-Methyltetrahydropteroyltri-L-glutamate + Homocysteine -> L-Methionine + Tetrahydropteroyltri-L-glutamate  (cytosol)
   Genes: Asuc_1191 or Asuc_0713

386. 5-Methyltetrahydrofolate:L-homocysteine S-methyltransferase (METS), EC 2.1.1.13
   5-Methyltetrahydrofolate + Homocysteine -> Tetrahydrofolate + L-Methionine  (cytosol)
   Genes: Asuc_1519

387. L-cysteine:[ThiI] sulfurtransferase (CYSDS1), EC 2.8.1.7
   [Enzyme]-cysteine + L-Cysteine <-> [Enzyme]-S-sulfanylcysteine + L-Alanine  (cytosol)
   Genes: Asuc_0864

388. MOSS, EC 2.8.1.11
   [Enzyme]-S-sulfanylcysteine + MoaD Protein with bound AMP -> AMP + [Enzyme]-cysteine + MoaD Protein with thiocarboxylate  (cytosol)
   Genes: Asuc_1377 or Asuc_1783

389. Molybdopterin synthase (MPTS), EC 2.8.1.12
   H2O + cyclic pyranopterin phosphate + 2 MoaD Protein with thiocarboxylate -> 2 MoaD Protein with carboxylate + Molybdopterin  (cytosol)
   Genes: Asuc_1674

390. ATP:molybdopterin adenylyltransferase (MPTAT), EC 2.7.7.75
   ATP + Molybdopterin -> Adenylated molybdopterin + Diphosphate  (cytosol)
   Genes: Asuc_1891

391. adenylyl-molybdopterin:molybdate molybdate transferase (AMP-forming) (MOBDT), EC 2.10.1.1
   Adenylated molybdopterin + Molybdate -> AMP + H2O + Molybdoenzyme molybdenum cofactor  (cytosol)
   Genes: Asuc_1378

392. Molybdopterin synthase sulfurylase (MPTSS), EC 2.7.7.80
   MoaD Protein with carboxylate + ATP -> Diphosphate + MoaD Protein with bound AMP  (cytosol)
   Genes: Asuc_1377

393. N-Acetylmuramoyl-Ala amidohydrolase (NACMAA), EC 3.5.1.28
   H2O + N-Acetylmuramoyl-Ala <-> N-Acetylmuramate + L-Alanine  (cytosol)
   Genes: Asuc_1347

394. (R)-4'-Phosphopantothenate:L-cysteine ligase (PPNCL3), EC 6.3.2.5
   ATP + L-Cysteine + D-4'-Phosphopantothenate -> AMP + Diphosphate + (R)-4'-Phosphopantothenoyl-L-cysteine  (cytosol)
   Genes: Asuc_0012

395. Acyl-CoA:beta-D-galactoside 6-acetyltransferase (GALSAT), EC 2.3.1.18
   Acetyl-CoA + beta-D-Galactoside <-> CoA + 6-Acetyl-beta-D-galactoside  (cytosol)
   Genes: Asuc_0684

396. Acetyl-CoA:carbon-dioxide ligase (ADP-forming) (ACCOAC), EC 6.4.1.2
   Acetyl-CoA + ATP + Carbonic acid -> ADP + Orthophosphate + Malonyl-CoA  (cytosol)
   Genes: ((Asuc_1127 or Asuc_1381) or Asuc_0643) or Asuc_0642

397. Acetyl-CoA:L-homoserine O-acetyltransferase (HOACT), EC 2.3.1.31
   Acetyl-CoA + L-Homoserine <-> O-Acetyl-L-homoserine + CoA  (cytosol)
   Genes: Asuc_1733

398. O-acetyl-L-homoserine:methanethiol 3-amino-3-carboxypropyltransferase (OAHSH1), EC 2.5.1.49
   O-Acetyl-L-homoserine + Methanethiol -> L-Methionine + Acetate  (cytosol)
   Genes: Asuc_1623

399. Acetyl-CoA:D-glucosamine-1-phosphate N-acetyltransferase (G1PACT), EC 2.3.1.157
   Acetyl-CoA + alpha-D-Glucosamine 1-phosphate <-> N-Acetyl-alpha-D-glucosamine 1-phosphate + CoA  (cytosol)
   Genes: Asuc_0547

400. UTP:N-acetyl-alpha-D-glucosamine-1-phosphate uridylyltransferase (UAGDP), EC 2.7.7.23
   UTP + N-Acetyl-alpha-D-glucosamine 1-phosphate <-> Diphosphate + UDP-N-acetyl-alpha-D-glucosamine  (cytosol)
   Genes: Asuc_0547

401. UDP-N-acetyl-D-glucosamine:1D-myo-inositol 3-phosphate alpha-D-glycosyltransferase (I3PGT), EC 2.4.1.250
   1D-myo-Inositol 3-phosphate + UDP-N-acetyl-alpha-D-glucosamine <-> 1-O-(2-Acetamido-2-deoxy-alpha-D-glucopyranosyl)-1D-myo-inositol 3-phosphate + UDP  (cytosol)
   Genes: Asuc_0058

402. UDP-N-acetyl-alpha-D-glucosamine hydro-lyase (UAGDHT), EC 4.2.1.135
   UDP-N-acetyl-alpha-D-glucosamine <-> H2O + UDP-2-acetamido-4-dehydro-2,6-dideoxyglucose  (cytosol)
   Genes: Asuc_0098

403. Acetaldehyde:NAD+ oxidoreductase (ALDD2x), EC 1.2.1.3
   H2O + NAD+ + Acetaldehyde -> NADH + Acetate + H+  (cytosol)
   Genes: Asuc_1065

404. ethanol:NAD+ oxidoreductase (ALCD2x), EC 1.1.1.1
   Ethanol + NAD+ <-> NADH + H+ + Acetaldehyde  (cytosol)
   Genes: Asuc_0591 or Asuc_1955

405. Chorismate pyruvatemutase (CHORM), EC 5.4.99.5
   Chorismate -> Prephenate  (cytosol)
   Genes: Asuc_1569 or Asuc_1924

406. Prephenate:NAD+ oxidoreductase(decarboxylating) (PPND), EC 1.3.1.12
   Prephenate + NAD+ -> NADH + 3-(4-Hydroxyphenyl)pyruvate + CO2 + H+  (cytosol)
   Genes: Asuc_1569

407. prephenate hydro-lyase (decarboxylating (PPNDH), EC 4.2.1.51
   Prephenate -> Phenylpyruvate + H2O + CO2  (cytosol)
   Genes: Asuc_1924

408. ATP:sulfate adenylyltransferase (SADT1), EC 2.7.7.4
   Sulfate + ATP -> Adenylyl sulfate + Diphosphate  (cytosol)
   Genes: Asuc_1688 or Asuc_1689

409. NADPH2:quinone oxidoreductase (NADPHD2), EC 1.6.5.5
   2 Quinone + NADPH + H+ <-> NADP+ + 2 Semiquinone  (cytosol)
   Genes: Asuc_1540

410. D-glycero-alpha-D-manno-heptose 7-phosphate aldose-ketose-isomerase (S7PI2), EC 5.3.1.28
   Sedoheptulose 7-phosphate -> D-glycero-alpha-D-manno-Heptose 7-phosphate  (cytosol)
   Genes: UNDEFINED or Asuc_0532

411. D-glycero-D-manno-heptose 7-phosphate aldose-ketose-isomerase (S7PI1), EC 5.3.1.28
   Sedoheptulose 7-phosphate -> D-glycero-D-manno-Heptose 7-phosphate  (cytosol)
   Genes: Asuc_0532

412. ATP:D-fructose-1-phosphate 6-phosphotransferase (FRUK), EC 2.7.1.56
   D-Fructose 1-phosphate + ATP -> ADP + D-Fructose 1,6-bisphosphate  (cytosol)
   Genes: Asuc_0086

413. Formyl-L-methionyl peptide amidohydrolase (FORMETD), EC 3.5.1.88
   H2O + Formyl-L-methionyl peptide -> Methionyl peptide + Formate  (cytosol)
   Genes: Asuc_0112

414. N-Succinyl-LL-2,6-diaminoheptanedioate amidohydrolase (SDPDS), EC 3.5.1.18
   H2O + N-Succinyl-LL-2,6-diaminoheptanedioate -> LL-2,6-Diaminoheptanedioate + Succinate  (cytosol)
   Genes: Asuc_0807

415. LL-2,6-Diaminoheptanedioate 2-epimerase (DAPE), EC 5.1.1.7
   LL-2,6-Diaminoheptanedioate <-> meso-2,6-Diaminoheptanedioate  (cytosol)
   Genes: Asuc_1968

416. meso-2,6-diaminoheptanedioate carboxy-lyase (L-lysine-forming) (DAPDC), EC 4.1.1.20
   meso-2,6-Diaminoheptanedioate -> CO2 + L-Lysine  (cytosol)
   Genes: Asuc_0188

417. L-Lysine 2,3-aminomutase (LYSAMT), EC 5.4.3.2
   L-Lysine <-> (3S)-3,6-Diaminohexanoate  (cytosol)
   Genes: Asuc_2106

418. (6S)-6beta-hydroxy-1,4,5,6-tetrahydronicotinamide-adenine-dinucleotide-phosphate hydro-lyase (ADP-hydrolysing (NDDHT2), EC 4.2.1.136
   ADP + (6S)-6beta-Hydroxy-1,4,5,6-tetrahydronicotinamide-adenine dinucleotide phosphate -> AMP + NADPH + Orthophosphate  (cytosol)
   Genes: Asuc_1339

419. (2S,3R)-3-Hydroxybutane-1,2,3-tricarboxylate hydro-lyase (MICITDr), EC 4.2.1.99
   (2S,3R)-3-Hydroxybutane-1,2,3-tricarboxylate <-> H2O + (Z)-But-2-ene-1,2,3-tricarboxylate  (cytosol)
   Genes: Asuc_0185

420. 5,10-methylenetetrahydrofolate:NADP+ oxidoreductase (MTHFDy), EC 1.5.1.5
   5,10-Methylenetetrahydrofolate + NADP+ <-> NADPH + 5,10-Methenyltetrahydrofolate  (cytosol)
   Genes: Asuc_0763

421. 5,10-Methenyltetrahydrofolate 5-hydrolase (decyclizing) (MTHFD1), EC 3.5.4.9
   H2O + 5,10-Methenyltetrahydrofolate <-> 10-Formyltetrahydrofolate + H+  (cytosol)
   Genes: Asuc_0763

422. 10-Formyltetrahydrofolate amidohydrolase (FTHFD), EC 3.5.1.10
   H2O + 10-Formyltetrahydrofolate -> Tetrahydrofolate + Formate  (cytosol)
   Genes: Asuc_1036

423. D-allose-6-phosphate aldose-ketose-isomerase (ALLPI), EC 5.3.1.6
   D-Allose 6-phosphate <-> D-Allulose 6-phosphate  (cytosol)
   Genes: ((Asuc_1597 or Asuc_1580) or Asuc_1870) or Asuc_1473

424. Lactose galactohydrolase (LACZ), EC 3.2.1.23
   H2O + Lactose <-> D-Glucose + D-Galactose  (cytosol)
   Genes: Asuc_1398

425. ATP:D-galactose 1-phosphotransferase (GALKr), EC 2.7.1.6
   ATP + D-Galactose -> alpha-D-Galactose 1-phosphate + ADP  (cytosol)
   Genes: Asuc_1900

426. UDP-glucose:alpha-D-galactose-1-phosphate uridylyltransferase (UGLT), EC 2.7.7.12
   alpha-D-Galactose 1-phosphate + UDP-glucose <-> UDP-alpha-D-galactose + D-Glucose 1-phosphate  (cytosol)
   Genes: Asuc_1899

427. alpha-D-glucose 1,6-phosphomutase (PGMT), EC 5.4.2.5
   D-Glucose 1-phosphate <-> D-Glucose 6-phosphate  (cytosol)
   Genes: Asuc_1422

428. ATP:D-glucose 6-phosphotransferase (HEX1), EC 2.7.1.2
   D-Glucose + ATP <-> D-Glucose 6-phosphate + ADP  (cytosol)
   Genes: Asuc_1504 or Asuc_0131

429. D-glucose-6-phosphate:NADP+ 1-oxidoreductase (G6PDH2r), EC 1.1.1.49
   D-Glucose 6-phosphate + NADP+ <-> D-Glucono-1,5-lactone 6-phosphate + NADPH + H+  (cytosol)
   Genes: Asuc_0227 or Asuc_0735

430. 6-Phospho-D-glucono-1,5-lactone lactonohydrolase (PGL), EC 3.1.1.31
   D-Glucono-1,5-lactone 6-phosphate + H2O -> 6-Phospho-D-gluconate  (cytosol)
   Genes: Asuc_0228

431. Sucrose 6-phosphate fructohydrolase (FFSD), EC 3.2.1.26
   H2O + Sucrose 6-phosphate <-> D-Glucose 6-phosphate + D-Fructose  (cytosol)
   Genes: Asuc_1829

432. ATP:D-fructose 6-phosphotransferase (HEX7), EC 2.7.1.4
   ATP + D-Fructose -> ADP + D-Fructose 6-phosphate  (cytosol)
   Genes: Asuc_1828

433. sucrose glucohydrolase (SUCR), EC 3.2.1.20
   H2O + Sucrose <-> D-Glucose + D-Fructose  (cytosol)
   Genes: Asuc_0149

434. D-glucose 1-epimerase (AEPI), EC 5.1.3.3
   D-Glucose <-> beta-D-Glucose  (cytosol)
   Genes: Asuc_1901

435. maltose glucohydrolase (MALT), EC 3.2.1.20
   H2O + Maltose <-> 2 D-Glucose  (cytosol)
   Genes: Asuc_0149

436. alpha-D-Glucose 6-phosphate ketol-isomerase (G6PEPI), EC 5.1.3.15
   D-Glucose 6-phosphate <-> beta-D-Glucose 6-phosphate  (cytosol)
   Genes: Asuc_1106

437. Salicin 6-phosphate glucohydrolase (6PBGB), EC 3.2.1.86
   H2O + Salicin 6-phosphate <-> beta-D-Glucose 6-phosphate + Salicyl alcohol  (cytosol)
   Genes: Asuc_0973

438. Arbutin 6-phosphate glucohydrolase (AB6PGH), EC 3.2.1.86
   Arbutin 6-phosphate + H2O <-> beta-D-Glucose 6-phosphate + Hydroquinone  (cytosol)
   Genes: Asuc_0973

439. ATP:alpha-D-glucose-1-phosphate adenylyltransferase (GLGC), EC 2.7.7.27
   D-Glucose 1-phosphate + ATP -> Diphosphate + ADP-glucose  (cytosol)
   Genes: Asuc_1354

440. Glycogen synthase (ADPGlc) (GLCS1), EC 2.4.1.21
   ADP-glucose -> Glycogen + ADP + H+  (cytosol)
   Genes: Asuc_1352 or Asuc_1355

441. UTP:alpha-D-glucose-1-phosphate uridylyltransferase (GALUi), EC 2.7.7.9
   UTP + D-Glucose 1-phosphate <-> Diphosphate + UDP-glucose  (cytosol)
   Genes: Asuc_0049

442. UDP-glucose glucophosphohydrolase (UDPGP), EC 3.6.1.45
   UDP-glucose + H2O -> D-Glucose 1-phosphate + UMP  (cytosol)
   Genes: Asuc_1925

443. UDP-glucose:NAD+ 6-oxidoreductase (UDPGD), EC 1.1.1.22
   UDP-glucose + H2O + 2 NAD+ <-> 2 NADH + UDP-glucuronate + 2 H+  (cytosol)
   Genes: Asuc_0055

444. UDP-glucose 4-epimerase (UDPG4E), EC 5.1.3.2
   UDP-glucose <-> UDP-alpha-D-galactose  (cytosol)
   Genes: Asuc_1817

445. UDP-alpha-D-galactopyranose furanomutase (UDPGALM), EC 5.4.99.9
   UDP-alpha-D-galactose <-> UDP-alpha-D-galactofuranose  (cytosol)
   Genes: Asuc_0821

446. LPS_biosynthesis
   Di[3-deoxy-D-manno-octulosonyl]-lipid A + UDP-alpha-D-galactose + 3 UDP-glucose + 4 ADP-L-glycero-beta-D-manno-heptose + 2 ATP -> Lps c + 6 ADP + 4 UDP + 10 H+  (cytosol)
   Genes: Asuc_0573 or Asuc_1985

447. 2'-Deoxycytidine 5'-monophosphate phosphohydrolase (NTD3), EC 3.1.3.5
   H2O + dCMP -> Orthophosphate + Deoxycytidine  (cytosol)
   Genes: Asuc_1925

448. deoxycytidine aminohydrolase (DCYTD), EC 3.5.4.5
   H2O + Deoxycytidine -> NH4+ + Deoxyuridine  (cytosol)
   Genes: Asuc_0425

449. ATP:deoxyuridine 5'-phosphotransferase (DURIK1), EC 2.7.1.21
   Deoxyuridine + ATP -> dUMP + ADP  (cytosol)
   Genes: Asuc_2065

450. Cytidine-5'-monophosphate phosphohydrolase (NTD4), EC 3.1.3.5
   H2O + CMP -> Cytidine + Orthophosphate  (cytosol)
   Genes: Asuc_1925 or Asuc_0562

451. ATP:cytidine 5'-phosphotransferase (CYTDK1), EC 2.7.1.48
   Cytidine + ATP -> ADP + CMP  (cytosol)
   Genes: Asuc_0871

452. GTP:cytidine 5'-phosphotransferase (CYTDK2), EC 2.7.1.48
   Cytidine + GTP <-> CMP + GDP  (cytosol)
   Genes: Asuc_0871

453. Cytidine aminohydrolase (CYTD), EC 3.5.4.5
   Cytidine + H2O -> NH4+ + Uridine  (cytosol)
   Genes: Asuc_0425

454. 2'-Deoxyadenosine 5'-monophosphate phosphohydrolase (NTD6), EC 3.1.3.5
   H2O + dAMP -> Orthophosphate + Deoxyadenosine  (cytosol)
   Genes: Asuc_1925

455. D-Altronate:NAD+ 3-oxidoreductase (TAGURr), EC 1.1.1.58
   D-Altronate + NAD+ <-> NADH + D-Tagaturonate + H+  (cytosol)
   Genes: Asuc_0155

456. D-Galacturonate aldose-ketose-isomerase (GUI2), EC 5.3.1.12
   D-Galacturonate <-> D-Tagaturonate  (cytosol)
   Genes: Asuc_0145

457. ATP diphosphate-lyase (cyclizing (ADNCYC), EC 4.6.1.1
   ATP -> Diphosphate + 3',5'-Cyclic AMP  (cytosol)
   Genes: UNDEFINED or Asuc_0361

458. adenosine 3',5'-phosphate 5'-nucleotidohydrolase (PDE1), EC 3.1.4.17
   H2O + 3',5'-Cyclic AMP -> AMP  (cytosol)
   Genes: Asuc_0842

459. Octanoyl-[acyl-carrier protein]:malonyl-CoA C-acyltransferase(decarboxylating, oxoacyl- and enoyl-reducing) (EAR80x), EC 1.3.1.9
   Octanoyl-[acp] + NAD+ <-> NADH + H+ + trans-Oct-2-enoyl-[acp]  (cytosol)
   Genes: Asuc_1067

460. (3R)-3-Hydroxybutanoyl-[acyl-carrier-protein] hydro-lyase (3HAD80), EC 4.2.1.59
   (3R)-3-Hydroxyoctanoyl-[acyl-carrier protein] <-> H2O + trans-Oct-2-enoyl-[acp]  (cytosol)
   Genes: (Asuc_1895 or Asuc_1443) or ((Asuc_1443 or Asuc_1895) or Asuc_1926)

461. 2'-Deoxyguanosine 5'-diphosphate:oxidized-thioredoxin 2'-oxidoreductase (RNDR2), EC 1.17.4.1
   GDP + Thioredoxin -> Thioredoxin disulfide + H2O + dGDP  (cytosol)
   Genes: Asuc_1466 or Asuc_1480

462. ATP:dGDP phosphotransferase (NDPK5), EC 2.7.4.6
   dGDP + ATP -> dGTP + ADP  (cytosol)
   Genes: Asuc_0834

463. 2'-Deoxyguanosine 5'-triphosphate diphosphohydrolase (NTPP1), EC 3.6.1.19
   dGTP + H2O -> Diphosphate + dGMP  (cytosol)
   Genes: Asuc_1872

464. 2'-Deoxyguanosine 5'-monophosphate phosphohydrolase (NTD8), EC 3.1.3.5
   H2O + dGMP -> Deoxyguanosine + Orthophosphate  (cytosol)
   Genes: Asuc_1925 or Asuc_0562

465. ATP:dGMP phosphotransferase (DGK1), EC 2.7.4.8
   dGMP + ATP -> ADP + dGDP  (cytosol)
   Genes: Asuc_1026

466. 2'-Deoxyuridine 5'-diphosphate:oxidized-thioredoxin 2'-oxidoreductase (RNDR4), EC 1.17.4.1
   UDP + Thioredoxin -> Thioredoxin disulfide + dUDP + H2O  (cytosol)
   Genes: Asuc_1466 or Asuc_1480

467. ATP:dUDP phosphotransferase (NDPK6), EC 2.7.4.6
   dUDP + ATP -> ADP + dUTP  (cytosol)
   Genes: Asuc_0834

468. 5-Hydroxyindoleacetaldehyde:NAD+ oxidoreductase (ALHD9), EC 1.2.1.3
   H2O + 5-Hydroxyindoleacetaldehyde + NAD+ <-> NADH + 5-Hydroxyindoleacetate + H+  (cytosol)
   Genes: Asuc_1065

469. Indole-3-acetaldehyde:NAD+ oxidoreductase (ALHD8), EC 1.2.1.3
   H2O + NAD+ + Indole-3-acetaldehyde <-> NADH + Indole-3-acetate + H+  (cytosol)
   Genes: Asuc_1065

470. Imidazole acetaldehyde:NAD+ oxidoreductase (ALHD7), EC 1.2.1.3
   Imidazole-4-acetaldehyde + H2O + NAD+ <-> NADH + H+ + Imidazole-4-acetate  (cytosol)
   Genes: Asuc_1065

471. 2'-Deoxyadenosine 5'-diphosphate:oxidized-thioredoxin 2'-oxidoreductase (RNDR1), EC 1.17.4.1
   ADP + Thioredoxin -> Thioredoxin disulfide + dADP + H2O  (cytosol)
   Genes: Asuc_1466 or Asuc_1480

472. ATP:dADP phosphotransferase (NDPK8), EC 2.7.4.6
   dADP + ATP -> ADP + dATP  (cytosol)
   Genes: Asuc_0834

473. superoxide:superoxide oxidoreductase (SPODM), EC 1.15.1.1
   2 O2.- + 2 H+ -> Oxygen + Hydrogen peroxide  (cytosol)
   Genes: Asuc_0668 or Asuc_0800

474. Palmitate:CoA ligase (AMP-forming) (FACOAL160), EC 6.2.1.3
   Hexadecanoic acid + ATP + CoA <-> AMP + Diphosphate + Palmitoyl-CoA  (cytosol)
   Genes: Asuc_1110

475. NAD+ phosphohydrolase (NADDP), EC 3.6.1.22
   H2O + NAD+ -> AMP + Nicotinamide D-ribonucleotide  (cytosol)
   Genes: Asuc_1981

476. ATP:nicotinamide-nucleotide adenylyltransferase (NMNAT), EC 2.7.7.1
   Nicotinamide D-ribonucleotide + ATP -> Diphosphate + NAD+  (cytosol)
   Genes: Asuc_0487

477. Nicotinamide ribonucleotide phosphohydrolase (NMNA), EC 3.1.3.5
   Nicotinamide D-ribonucleotide + H2O <-> Nicotinamide-beta-riboside + Orthophosphate  (cytosol)
   Genes: Asuc_1925 or Asuc_0562

478. RNAMabc
   Nicotinamide-beta-riboside + ATP -> Nicotinamide D-ribonucleotide + ADP  (cytosol)
   Genes: Asuc_1993 or Asuc_0487

479. ATP:N-ribosylnicotinamide 5'-phosphotransferase (RNMK), EC 2.7.1.22
   Nicotinamide-beta-riboside + ATP -> Nicotinamide D-ribonucleotide + ADP  (cytosol)
   Genes: Asuc_0487

480. Glycerophosphodiester glycerophosphohydrolase (GLYCPDP), EC 3.1.4.46
   Glycerophosphodiester + H2O -> sn-Glycerol 3-phosphate + Alcohol  (cytosol)
   Genes: Asuc_0592

481. 3-Dehydro-L-gulonate:NADP+ 2-oxidoreductase (DOGULNRb), EC 1.1.1.130
   NADPH + (4R,5S)-4,5,6-Trihydroxy-2,3-dioxohexanoate + H+ -> NADP+ + 3-Dehydro-L-gulonate  (cytosol)
   Genes: Asuc_0268

482. ATP:3-dehydro-L-gulonate 6-phosphotransferase (3KGK), EC 2.7.1.53
   ATP + 3-Dehydro-L-gulonate -> ADP + 3-Dehydro-L-gulonate 6-phosphate  (cytosol)
   Genes: Asuc_0084 or Asuc_0274

483. L-Ascorbate 6-phosphate + H2O <=> 3-Dehydro-L-gulonate 6-phosphate (ASCBPL), EC 3.1.1, 3.1.1.-
   L-Ascorbate 6-phosphate + H2O <-> 3-Dehydro-L-gulonate 6-phosphate  (cytosol)
   Genes: Asuc_0237

484. 3-dehydro-L-gulonate-6-phosphate carboxy-lyase (KG6PDC), EC 4.1.1.85
   3-Dehydro-L-gulonate 6-phosphate + H+ -> CO2 + L-Xylulose 5-phosphate  (cytosol)
   Genes: Asuc_0240

485. ATP:NAD+ 2'-phosphotransferase (NADK), EC 2.7.1.23
   ATP + NAD+ -> ADP + NADP+  (cytosol)
   Genes: Asuc_0885

486. ATP phosphohydrolase (ATPM), EC 3.6.3.14, 3.6.1.8, 3.6.4.13
   H2O + ATP -> ADP + Orthophosphate  (cytosol)
   Genes: ((((Asuc_0024 or Asuc_2059) or (Asuc_0331 or Asuc_0333)) or Asuc_1152) or Asuc_0054) or ((((Asuc_0325 or Asuc_0327) or Asuc_0326) or Asuc_0329) or Asuc_0328)

487. L-Histidinol-phosphate phosphohydrolase (HISTP), EC 3.1.3.15
   L-Histidinol phosphate + H2O -> L-Histidinol + Orthophosphate  (cytosol)
   Genes: Asuc_0634

488. L-histidinol:NAD+ oxidoreductase (HISTD), EC 1.1.1.23
   H2O + L-Histidinol + 2 NAD+ <-> 2 NADH + L-Histidine + 2 H+  (cytosol)
   Genes: Asuc_0631

489. fatty-acid--CoA ligase (octadecanoate) (FACOAL180), EC 6.2.1.3
   Octadecanoic acid + ATP + CoA <-> AMP + Diphosphate + Stearoyl-CoA  (cytosol)
   Genes: Asuc_1110

490. (S)-Malate:NADP+ oxidoreductase(oxaloacetate-decarboxylating) (ME2), EC 1.1.1.40
   NADP+ + (S)-Malate -> NADPH + CO2 + H+ + Pyruvate  (cytosol)
   Genes: Asuc_0669

491. ATP:N-acetyl-D-glucosamine 6-phosphotransferase (ACGAMK), EC 2.7.1.59
   N-Acetyl-D-glucosamine + ATP -> ADP + N-Acetyl-D-glucosamine 6-phosphate  (cytosol)
   Genes: Asuc_1504

492. N-Acetyl-D-glucosamine-6-phosphate amidohydrolase (AGDC), EC 3.5.1.25
   H2O + N-Acetyl-D-glucosamine 6-phosphate -> D-Glucosamine 6-phosphate + Acetate  (cytosol)
   Genes: Asuc_1103

493. NADH:acceptor oxidoreductase (NADHg), EC 1.6.99.3
   NADH + Acceptor + H+ <-> Reduced acceptor + NAD+  (cytosol)
   Genes: Asuc_1980

494. 5-methyltetrahydrofolate:NAD+ oxidoreductase (MTHFR2), EC 1.5.1.20
   NADH + 5,10-Methylenetetrahydrofolate + H+ -> 5-Methyltetrahydrofolate + NAD+  (cytosol)

495. ATP:pyridoxal 5'-phosphotransferase (PYDAMK), EC 2.7.1.35
   Pyridoxamine + ATP -> Pyridoxamine phosphate + ADP  (cytosol)
   Genes: Asuc_1126

496. Pyridoxamine-5'-phosphate:oxygen oxidoreductase (deaminating) (PYAM5PO), EC 1.4.3.5
   Pyridoxamine phosphate + Oxygen + H2O -> NH4+ + Pyridoxal phosphate + Hydrogen peroxide  (cytosol)
   Genes: Asuc_0247

497. pyridoxal-5'-phosphate phosphohydrolase (PYDXPP), EC 3.1.3.74
   Pyridoxal phosphate + H2O <-> Pyridoxal + Orthophosphate  (cytosol)
   Genes: Asuc_1260

498. ATP:pyridoxal 5'-phosphotransferase (PYDXK), EC 2.7.1.35
   Pyridoxal + ATP -> Pyridoxal phosphate + ADP  (cytosol)
   Genes: Asuc_1126

499. fatty-acid--CoA ligase (tetradecanoate) (FACOAL140), EC 6.2.1.3
   Tetradecanoic acid + ATP + CoA <-> AMP + Diphosphate + Tetradecanoyl-CoA  (cytosol)
   Genes: Asuc_1110

500. 3-aminopropanal:NAD+ oxidoreductase (ALHD12), EC 1.2.1.3
   3-Aminopropanal + H2O + NAD+ <-> NADH + beta-Alanine + H+  (cytosol)
   Genes: Asuc_1065

501. (3R)-3-Hydroxybutanoyl-[acyl-carrier-protein] hydro-lyase (3HAD100), EC 4.2.1.59
   (3R)-3-Hydroxydecanoyl-[acyl-carrier protein] <-> H2O + trans-Dec-2-enoyl-[acp]  (cytosol)
   Genes: (Asuc_1895 or Asuc_1443) or ((Asuc_1443 or Asuc_1895) or Asuc_1926)

502. decenoyl-[acyl-carrier-protein] delta2-trans-delta3-cis-isomerase (TSDECAI), EC 5.3.3.14
   trans-Dec-2-enoyl-[acp] <-> cis-3-Decenoyl-[acyl-carrier protein]  (cytosol)
   Genes: (Asuc_1443 or Asuc_1895) or Asuc_1926

503. Decanoyl-[acyl-carrier protein]:malonyl-CoA C-acyltransferase(decarboxylating, oxoacyl- and enoyl-reducing) (EAR100x), EC 1.3.1.9
   Decanoyl-[acp] + NAD+ <-> NADH + trans-Dec-2-enoyl-[acp] + H+  (cytosol)
   Genes: Asuc_1067

504. 2-Propyn-1-al:NAD+ oxidoreductase (ALHD16), EC 1.2.1.3
   H2O + 2-Propynal + NAD+ <-> NADH + Propynoate + H+  (cytosol)
   Genes: Asuc_1065

505. N4-Acetylaminobutanal:NAD+ oxidoreductase (ALHD10), EC 1.2.1.3
   H2O + NAD+ + N4-Acetylaminobutanal <-> NADH + 4-Acetamidobutanoate + H+  (cytosol)
   Genes: Asuc_1065

506. D-Glucono-1,5-lactone lactonohydrolase (GLTN2), EC 3.1.1.17
   H2O + D-Glucono-1,5-lactone -> D-Gluconic acid  (cytosol)
   Genes: Asuc_1854

507. ATP:D-Gluconate 6-phosphotransferase (GNK), EC 2.7.1.12
   D-Gluconic acid + ATP -> ADP + 6-Phospho-D-gluconate  (cytosol)
   Genes: Asuc_1154

508. D-glycero-alpha-D-manno-heptose 1,7-bisphosphate 7-phosphohydrolase (GMEP17P)
   H2O + D-glycero-alpha-D-manno-Heptose 1,7-bisphosphate -> Orthophosphate + D-glycero-alpha-D-manno-Heptose 1-phosphate  (cytosol)
   Genes: Asuc_0031

509. D-mannose 6-phosphate 1,6-phosphomutase (PMANM), EC 5.4.2.8
   D-Mannose 6-phosphate <-> D-Mannose 1-phosphate  (cytosol)
   Genes: Asuc_0050

510. myo-inositol-phosphate phosphohydrolase (IMPA), EC 3.1.3.25
   myo-Inositol phosphate + H2O <-> Orthophosphate + myo-Inositol  (cytosol)
   Genes: Asuc_0861